Curated chemical-gene interactions, Comparative Toxicogenomics Database
Organism: Mus musculus

The compound results in increased activity of protein:
- Ache (PMID 29614332)

The compound results in decreased activity of protein:
- Nr3c1 (PMID 7887964)

The compound results in decreased activity of:
- Tnfsf11 (PMID 21869564)

Interactions in context:
- the compound inhibits the reaction [Cadmium Chloride results in increased phosphorylation of and results in increased activity of AKT1 protein] (PMID 21544200)
- the compound inhibits the reaction [Tetradecanoylphorbol Acetate results in increased expression of CD44 protein] (PMID 9929743)
- the compound inhibits the reaction [Cadmium Chloride results in increased phosphorylation of EIF4EBP1 protein] (PMID 21544200)
- the compound inhibits the reaction [Hydrogen Peroxide results in decreased expression of IL12B protein] (PMID 16249388)
- the compound inhibits the reaction [Cadmium Chloride results in increased phosphorylation of and results in increased activity of MAPK1 protein] (PMID 21544200)
- the compound inhibits the reaction [Cadmium Chloride results in increased phosphorylation of and results in increased activity of MAPK14 protein] (PMID 21544200)
- the compound inhibits the reaction [Cadmium Chloride results in increased phosphorylation of and results in increased activity of MAPK3 protein] (PMID 21544200)
- the compound inhibits the reaction [Cadmium Chloride results in increased phosphorylation of and results in increased activity of MAPK8 protein] (PMID 21544200)
- the compound inhibits the reaction [Cadmium Chloride results in increased phosphorylation of and results in increased activity of MAPK9 protein] (PMID 21544200)
- the compound inhibits the reaction [Cadmium Chloride results in increased phosphorylation of MTOR protein] (PMID 21544200)
- the compound inhibits the reaction [Hydrogen Peroxide results in decreased localization of REL protein] (PMID 16249388)
- the compound inhibits the reaction [Cadmium Chloride results in increased phosphorylation of RPS6KB1 protein] (PMID 21544200)

Effects on cell and tissue processes:
- the compound inhibits the reaction [[Caffeine results in decreased susceptibility to Doxorubicin] which results in decreased cell death], in Leukocytes, Cell Line, Tumor (PMID 3756902)
- the compound inhibits the reaction [[Caffeine results in decreased susceptibility to valrubicin] which results in decreased cell death], in Leukocytes, Cell Line, Tumor (PMID 3756902)

Compound: Trifluoperazine (MeSH D014268)
